Organism: Homo sapiens (part 1 of 2)

Steps, following the curated links (steps without a link are placed after those that make their inputs), 44 in all:

Step 1. ITGA4:ITGB1 binds natalizumab
Reaction: AN100226 (6591) [extracellular region] + VLA-4 [plasma membrane] => ITGA4:ITGB1:natalizumab [plasma membrane]
Integrins are the receptors that mediate cell adhesion to the extracellular matrix (ECM). They are involved in cell adhesion and recognition in a variety of processes including embryogenesis, hemostasis, tissue repair, immune response and metastatic diffusion of tumor cells. Integrin alpha-4 (ITGA4) is a receptor for fibronectin. ITGA4 functions as a heterodimer of an alpha subunit and the beta subunit of either the beta-1 chain or the beta-7 chain (ITGA4:ITGB1 shown here).
Natalizumab (Tysabri) is a humanised monoclonal antibody against the cell adhesion molecule α4-integrin. It is a medication used to treat multiple sclerosis and Crohn's disease (No authors 2004). It binds to the α4-subunit of α4b1 and α4b7 integrins expressed on the surface of all leukocytes except neutrophils, and inhibits the α4-mediated adhesion of leukocytes to their counter-receptors. This is thought to reduce the ability of inflammatory immune cells to attach to and pass through the cell layers lining the intestines and blood–brain barrier (Rice et al. 2005).
Where:
  VLA-4 = complex of ITGB1, ITGA4
  ITGA4:ITGB1:natalizumab = complex of AN100226 (6591), VLA-4
Evidence (PubMed): 15851719, 15293871

Step 2. VCAM1 binds Integrin alpha4beta1
Reaction: VLA-4 + VCAM1 => integrin alpha4beta1:VCAM1
Compartment: plasma membrane
Inhibitors (-): ITGA4:ITGB1:natalizumab
Integrins play a central role in mediating lymphocyte adhesion to a number of surfaces. Integrin alphaLbeta2 (LFA-1) interacts with Intercellular adhesion molecule (ICAM)1-5, which are typically expressed on other immune system cells. ICAM4 and 5 are known to be expressed on telencepahlic neurons.
VCAM-1 regulates lymphocyte adhesion to activated endothelial cells via Very Late Antigen-4 (VLA-4). To function in a circulating mode, leukocytes express LFA-1 and VLA-4 in a low ligand binding capacity. When leukocytes reach sites of imflammation, these integrins are switched to a higher binding state to guide the complex process of transmigration, tethering, rolling, arrest, adhesion and shape change. Signal cascades between LFA-1 and VLA-4 may cross-talk affecting binding affinities in a reciprocal fashion.
Where:
  integrin alpha4beta1:VCAM1 = complex of VLA-4, VCAM1
Evidence (PubMed): 7531291, 11857637

Step 3. SLAMF6 binds SLAMF6
Reaction: 2 SLAMF6 => SLAMF6 dimer
Compartment: plasma membrane
Members of the signaling lymphocytic-activation molecule (SLAM) family, are all encoded in the SLAM locus, and are mostly homotypic self-associating receptors expressed by cells of hemopoietic origin (Veillette et al. 2006). SLAMF6 (also called as NTB-A) is a homophilic receptor that stimulates cytotoxicity in natural killer (NK) cells, regulates bactericidal activities in neutrophils, and potentiates T helper 2 (Th2) responses (Cao et al. 2006).
Where:
  SLAMF6 dimer = complex of 2 SLAMF6
Evidence (PubMed): 16493427, 17045824, 18031695
Followed by: step 4

Step 4. SAP and EAT2 binds SLAMF6
Reaction: SAP,EAT2 [cytosol] + SLAMF6 dimer [plasma membrane] => SLAMF6:SLAMF6:SAP,EAT2 [plasma membrane]
The cytoplasmic tails of the SLAM-family receptors contain immunoreceptor tyrosine-based switch motifs (ITSMs). These ITSMs act as docking sites for the SH2 domain of SLAM-associated protein (SAP) and the related Ewing's sarcoma-associated transcript (EAT) 2 (Latour & Veillette 2004, Kageyama et al. 2012). Both SAP and EAT2 are expressed in natural killer (NK) cells, and their combined expression is essential for NK cells to kill abnormal hematopoietic cells. SAP mediates this effect by combining SLAM family receptors to the protein kinase FYN and exchange factor VAV, thereby promoting conjugate formation between NK cells and target cells. While EAT2 mediates its effects in NK cells by linking SLAM family receptors to phospholipase C-gamma, calcium fluxes amd ERK kinase (Perez-Quintero et al. 2014).
Where:
  SAP,EAT2 = any of SH2D1A, SH2D1B
  SLAMF6:SLAMF6:SAP,EAT2 = complex of SAP,EAT2, SLAMF6 dimer
Evidence (PubMed): 15541655, 22683125, 11489943, 24687958

Step 5. KLRC1:KLRD1 heterodimer interacts with HLA-E
Reaction: KLRD1 + HLA-E + KLRC1 => HLA-E interacting with KLRC1:KLRD1
Compartment: plasma membrane
After interaction with its ligand HLA-E, which is expressed on normal cells, the C-type lectin inhibitory receptor CD94/NKG2A suppresses activation signaling processes. CD94/NKG2A receptors continuously recycle from the cell surface through endosomal compartments and back again in a process that requires energy and the cytoskeleton. This steady state process appears to be largely unaffected by exposure to ligand.
Where:
  HLA-E (as a complex) = complex of HLA-E, B2M(21-119)
  HLA-E interacting with KLRC1:KLRD1 = complex of KLRD1, HLA-E, KLRC1
Evidence (PubMed): 15607803, 11513152

Step 6. MHC Class I interacts with CD160
Reaction: CD160 + MHC Class I molecules interacting with CD160 => MHC Class I interacting with CD160
Compartment: plasma membrane
CD160 is a GPI-anchored lymphocyte surface receptor in which expression is mostly restricted to the highly cytotoxic NK cells. MHC class I molecules bind to CD160 receptors on circulating NK lymphocytes and this triggers their cytotoxic activity and cytokine production. NK cells stimulated by IL-15 secrete soluble CD160 protein that binds to MHC-I molecules, resulting in the inhibition of the cytotoxic CD8+ T lymphocyte activity and of the CD160-mediated NK cell
cytotoxicity.
Where:
  MHC Class I molecules interacting with CD160 = any of HLA-C Cw3 (group 1), Beta-2-microglobulin:class I MHC heavy chain Complex
  HLA-C Cw3 (group 1) = complex of B2M(21-119), HLA-C
  Beta-2-microglobulin:class I MHC heavy chain Complex = complex of B2M(21-119), MHC Class I
  MHC Class I = any of HLA-A, HLA-E, HLA-F, HLA-G, class I MHC B7 (HLA-B), HLA-C, HLA-H
  MHC Class I interacting with CD160 = complex of CD160, MHC Class I molecules interacting with CD160
Evidence (PubMed): 16129954, 17237375

Step 7. PILRA binds PIANP
Reaction: PIANP,NPDC1,CLEC4G,COLEC12 trimer + PILRA => PIANP:PILRA
Compartment: plasma membrane
Paired immunoglobulin-like type 2 receptor alpha (PILRA) binds to multiple ligands including CD99 (Shiratori et al. 2004), PILR-associating neural protein (PIANP, PANP) (Kogure et al. 2011), Herpes simplex virus-1 glycoprotein B (Satoh et al. 2008), Collectin-12 (COLEC12), Neural proliferation differentiation and control protein 1 (NPDC1) and C-type lectin domain family 4 member G (CLEC4G) (Sun et al. 2012). Binding studies suggest that PILR recognizes a complex ligand domain involving both silica acid and protein motif(s). Thus, PILR is evolved to engage multiple ligands with common molecular determinants to modulate myeloid cell functions in anatomical settings where PILR ligands are expressed. The precise function of PILRa-Ligand interaction is not well understood (Sun et al. 2012).
PILRa negatively regulates inflammation and keeps myeloid system in check. Pilra KO mice produce more pathogenic cytokines during inflammation and are prone to enhanced autoimmune arthritis. Correspondingly, anti-PILRa mAb ameliorated inflammation in mouse arthritis models and suppressed the production of proinflammatory cytokines (Sun et al. 2014).
Where:
  PIANP,NPDC1,CLEC4G,COLEC12 trimer = any of PIANP, NPDC1, CLEC4G, COLEC12 trimer
  COLEC12 trimer = complex of 3 COLEC12
  PIANP:PILRA = complex of PIANP,NPDC1,CLEC4G,COLEC12 trimer, PILRA
Evidence (PubMed): 22396535, 14970179, 21241660, 18234675, 18358807, 24935926

Step 8. CD96 binds PVR
Reaction: CD96 + PVR => CD96:PVR
Compartment: plasma membrane
NK cells express adhesion molecules that allow interaction with their tumour targets, promoting their lysis.
For instance, the activating receptor CD226 is known to be involved in cytotoxic lymphocyte formation, as well as platelet adhesion to the endothelium. The cytoplasmic domain of CD226 contains binding motifs for members of the band 4.1 family of proteins, and for members of the membrane-associated guanylate kinase homolog (MAGUK) family. These proteins connect the CD226 receptor to the cytoskeleton and may promote clustering with LFA-1 integrin (also discussed in this pathway), which is known to participate in CD226's signaling cascade. CD226 plays a role in transendothelial migration, where it facilitates adherence to endothelial cells and migration between cell junctions.
Nectin-2 binds CD226. It is ubiquitously expressed in cells of various tissues, especially in epithelial cells, neurons and fibroblasts. Like many other nectin and Necl proteins, nectin-2 serves as a viral entry receptor for alpha-herpesviruses including herpes simplex virus (HSV-1 and HSV-2). The other CD226 ligand, Necl-5, was initially identified as a receptor for poliovirus.
CD96, another ligand for Necl-5, is strongly upregulated in activated NK cells.
CRTAM is similarly up-regulated, and has been shown to to bind Necl-2, promoting NK cell cytotoxicity towards otherwise poorly immunogenic targets.
Where:
  CD96:PVR = complex of CD96, PVR
Evidence (PubMed): 15034010, 16904340

Step 9. KIR2DS1 interacting with HLA-C group 2 (Cw4)
Reaction: HLA-C Cw4 (group 2) + KIR2DS1 complexed with DAP12 => HLA-C group 2 interacting with KIR2DS1
Compartment: plasma membrane
A hallmark of human NK cells is the expression of HLA class I-specific killer-cell immunoglobulin-like receptors (KIR). KIRs are not only variably expressed on the level of single NK cells but they are also highly polymorphic and polygenic (i.e. the gene content of the KIR cluster varies from individual to individual).
There are 15 functional KIR genes known to date, 11 encoding receptors with two immunoglobulin domains (KIR2D genes) and 4 with three domains (KIR3D genes). Inhibitory KIR genes are characterized by long cytoplasmic tails featuring immunoreceptor tyrosine-based inhibitory motifs (ITIM), which upon engagement transmit inhibitory signals leading to the general shutdown of NK cell effector functions. There are six inhibitory KIRs with clearly defined specificities, all of the inhibitory kind and all for HLA class I allotypes: KIR2DL2 and KIR2DL3 for HLA-C group 1, KIR2DL1 for HLA-C group 2, KIR3DL1 for HLA-B (Bw4 epitope), KIR3DL2 with HLA-A3 and KIR2DL4 with HLA-G.
In contrast, stimulatory KIR have short cytoplasmic tails lacking ITIM, but have a charged amino acid in the transmembrane region that provides a docking site for the activating adapter molecule DAP12. KIR2DS1 is known to bind HLA-C group 2 and KIR2DS2 binds HLA-C group 1.
Where:
  HLA-C Cw4 (group 2) = complex of B2M(21-119), HLA-C
  KIR2DS1 complexed with DAP12 = complex of KIR2DS1, TYROBP
  HLA-C group 2 interacting with KIR2DS1 = complex of HLA-C Cw4 (group 2), KIR2DS1 complexed with DAP12
Evidence (PubMed): 11955593, 11861603, 15580655

Step 10. KIR2DS2 interacting with HLA-C group 1 (Cw3)
Reaction: HLA-C Cw3 (group 1) + KIR2DS2 complexed with DAP12 => HLA-C group 1 interacting with KIR2DS2
Compartment: plasma membrane
A hallmark of human NK cells is the expression of HLA class I-specific killer-cell immunoglobulin-like receptors (KIR). KIRs are not only variably expressed on the level of single NK cells but they are also highly polymorphic and polygenic (i.e. the gene content of the KIR cluster varies from individual to individual).
There are 15 functional KIR genes known to date, 11 encoding receptors with two immunoglobulin domains (KIR2D genes) and 4 with three domains (KIR3D genes). Inhibitory KIR genes are characterized by long cytoplasmic tails featuring immunoreceptor tyrosine-based inhibitory motifs (ITIM), which upon engagement transmit inhibitory signals leading to the general shutdown of NK cell effector functions. There are six inhibitory KIRs with clearly defined specificities, all of the inhibitory kind and all for HLA class I allotypes: KIR2DL2 and KIR2DL3 for HLA-C group 1, KIR2DL1 for HLA-C group 2, KIR3DL1 for HLA-B (Bw4 epitope), KIR3DL2 with HLA-A3 and KIR2DL4 with HLA-G.
In contrast, stimulatory KIR have short cytoplasmic tails lacking ITIM, but have a charged amino acid in the transmembrane region that provides a docking site for the activating adapter molecule DAP12. KIR2DS1 is known to bind HLA-C group 2 and KIR2DS2 binds HLA-C group 1.
Where:
  KIR2DS2 complexed with DAP12 = complex of KIR2DS2, TYROBP
  HLA-C group 1 interacting with KIR2DS2 = complex of HLA-C Cw3 (group 1), KIR2DS2 complexed with DAP12
Evidence (PubMed): 11955593, 11861603, 15580655

Step 11. PVR binds CD226
Reaction: PVR + CD226 => CD226:PVR
Compartment: plasma membrane
NK cells express adhesion molecules that allow interaction with their tumour targets, promoting their lysis.
For instance, the activating receptor CD226 is known to be involved in cytotoxic lymphocyte formation, as well as platelet adhesion to the endothelium. The cytoplasmic domain of CD226 contains binding motifs for members of the band 4.1 family of proteins, and for members of the membrane-associated guanylate kinase homolog (MAGUK) family. These proteins connect the CD226 receptor to the cytoskeleton and may promote clustering with LFA-1 integrin (also discussed in this pathway), which is known to participate in CD226's signaling cascade. CD226 plays a role in transendothelial migration, where it facilitates adherence to endothelial cells and migration between cell junctions.
Nectin-2 binds CD226. It is ubiquitously expressed in cells of various tissues, especially in epithelial cells, neurons and fibroblasts. Like many other nectin and Necl proteins, nectin-2 serves as a viral entry receptor for alpha-herpesviruses including herpes simplex virus (HSV-1 and HSV-2). The other CD226 ligand, Necl-5, was initially identified as a receptor for poliovirus.
CD96, another ligand for Necl-5, is strongly upregulated in activated NK cells.
CRTAM is similarly up-regulated, and has been shown to to bind Necl-2, promoting NK cell cytotoxicity towards otherwise poorly immunogenic targets.
Where:
  CD226:PVR = complex of PVR, CD226
Evidence (PubMed): 15607800, 16904340

Step 12. OSCAR binds collagen and SP-D
Reaction: OSCAR + Collagen types I,II,III/SP-D => OSCAR:Collagen I,II,III/SP-D
Compartment: extracellular region
Osteoclast-associated receptor (OSCAR) is specifically expressed by preosteoclasts and it signals through the ITAM-harboring adaptor protein Fc receptor gamma (FCRG) (Merck et al. 2004). Collagen types (Col)I, II, and III have been described as OSCAR ligands, and this interaction induce costimulatory signaling in receptor activator for NF-kB-dependent osteoclastogenesis (Barrow et al. 2011, Schultz et al. 2015).
Surfactant protein D (SP-D) is a member of the collagenous lectins (collectins), which provide a first line of humoral innate immune defense to pathogens at mucosal surfaces. SP-D is mainly produced by alveolar type II epithelial cells, but is also produced outside of the lung, in the gastrointestinal and genital mucosae, salivary glands, prostate, kidney, pancreas, skin, and endothelial cells (Madsen et al. 2000). Polymorphisms in the SP-D-encoding gene SFTPD have been associated with chronic obstructive pulmonary disease and ulcerative colitis. OSCAR binds with SP-D and is localized in an intracellular compartment of alveolar macrophages.This interaction may trigger TNF-alpha productiion by inflammatory monocytes (Barrow et al. 2015).
Where:
  Collagen types I,II,III/SP-D = any of Collagen types I,II,III, SFTPD oligomer
  Collagen types I,II,III = any of Collagen type II fibril, Collagen type III fibril, Collagen type I fibril
  OSCAR:Collagen I,II,III/SP-D = complex of OSCAR, Collagen types I,II,III/SP-D
Evidence (PubMed): 21841309, 15155468, 25716998, 10820266, 25725106

Step 13. LILRs interact with MHC Class I
Reaction: LILR set + LILR-interacting MHC Class I molecules => MHC Class I interacting with LILRs
Compartment: plasma membrane
Leukocyte immunoglobulin (Ig)-like receptors [LILRs, also known as Ig-like transcripts (ILTs)] are a family of inhibitory and stimulatory receptors encoded within the leukocyte receptor complex and are expressed by immune cell types of both myeloid and lymphoid lineage. Several members of the LILR family recognize major histocompatibility complex class I. The immunomodulatory role of LILR receptors indicates that they may exert an influence on signaling pathways of both innate and adaptive immune systems.
Signaling mechanisms are employed that are similar to the ones adopted by the closely related killer cell inhibitory receptors (KIRs). ITIMs recruit inhibitory phosphatases that dephosphorylate ITIM and ITAM domains in order to influence intracellular signaling cascades. In contrast, activating LILRs, which lack any signaling domains of their own, rely on association with an adaptor protein such as FceRI-gamma to transmit their signal through its intracellular ITAMs.
Where:
  LILR set = any of LILRB1, LILRB2, LILRA1, LILRB3, LILRB4, LILRB5, LILRA2, LILRA3, LILRA4, LILRA5, LILRA6
  LILR-interacting MHC Class I molecules = complex of B2M(21-119), LILR-binding HLA Class I
  LILR-binding HLA Class I = any of HLA-A, class I MHC B7 (HLA-B), HLA-C, HLA-E, HLA-F, HLA-G, MHC Class I
  MHC Class I interacting with LILRs = complex of LILR set, LILR-interacting MHC Class I molecules
Evidence (PubMed): 15304001

Step 14. Fc gamma receptors interact with antigen-bound IgG
Reaction: Antigen-bound Ig G Antibody [extracellular region] + Lymphoid-expressed Fc-gamma receptors [plasma membrane] => Antigen-bound antibody bound to lymphoid Fc gamma receptors [plasma membrane]
Most cells of the immune system express receptors for the Fc region of IgG. This heterogeneous family of molecules plays a critical role in immunity, by linking the humoral to the cellular responses. NK cells and B cells have been shown to express exclusively Fc-gamma RIIIa and RIIb respectively.
Where:
  Antigen-bound Ig G Antibody = complex of 2 Ig Antibody Light Chain, Antigen, 2 Ig Heavy Chain V Region
  Ig Antibody Light Chain = any of Ig Kappa, Ig Lambda
  Ig Kappa = complex of Ig Kappa Light Chain V Region, IGKC
  Ig Kappa Light Chain V Region = any of IGKV4-1, IGKV1-5, IGLV(23-?), IGKV A18 (IGKV2-29), Ig kappa chain V region EV15 (IGKV5-2), Ig kappa chain V-I region AG (IGKV1D-33), Ig kappa chain V-I region AU (IGKV1D-33), Ig kappa chain V-I region BAN (IGKV1-16), Ig kappa chain V-I region DEE (IGKV1D-39), Ig kappa chain V-I region Daudi (IGKV1D-39), Ig kappa chain V-I region Gal (IGKV1-17), Ig kappa chain V-I region HK101 (IGKV1D-16), Ig kappa chain V-I region Wes (IGKV1D-12), Ig kappa chain V-II region Cum (IGKV2D-40), Ig kappa chain V-II region FR (IGKV2D-28), Ig kappa chain V-II region RPMI 6410 (IGKV2-30), Ig kappa chain V-III region B6 (IGKV3-20), Ig kappa chain V-III region POM (IGKV3-15), Ig kappa chain V-III region VG (IGKV3-11), IGHV1-2, IGKV1-12, IGKV2-28 (IGKV2D-28), IGKV2D-30, IGKV3D-20
  Ig Lambda = complex of Ig Lambda C region, Ig Lambda Light Chain V Region
  Ig Lambda C region = any of IGLC1, IGLC2, IGLC3, IGLC6, IGLC7
  Ig Lambda Light Chain V Region = any of IGLV8-61(1-?), IGLV4-3, IGLV1-36(1-?), IGLV2-18(1-?), IGLV2-33(1-?), IGLV3-16(1-?), IGLV5-37(1-?), IGLV1-40(1-?), IGLV1-44(1-?), IGLV3-22(1-?), IGLV7-43(1-?), IGLV5-45(1-?), IGLV4-60(1-?), IGLV10-54(1-?), IGLV2-11(1-?), IGLV2-23(1-?), IGLV3-25(1-?), IGLV3-27(1-?), IGLV3-12(1-?), IGLV7-46(1-?), IGLV11-55(1-?), IGLV4-69(1-?), Ig lambda chain V region 4A (IGLV7-43), Ig lambda chain V-I region HA (IGLV1-47), Ig lambda chain V-I region NEW (IGLV1-51), Ig lambda chain V-I region NEWM (IGLV1-40), Ig lambda chain V-I region VOR (IGLV1-44), Ig lambda chain V-II region BOH (IGLV2-11), Ig lambda chain V-II region MGC (IGLV2-8), Ig lambda chain V-II region NEI (IGLV2-23), Ig lambda chain V-II region TOG (IGLV2-14), Ig lambda chain V-III region LOI (IGLV3-21), Ig lambda chain V-III region SH (IGLV3-19), Ig lambda chain V-IV region Bau (IGLV3-1), Ig lambda chain V-IV region Hil (IGLV3-25), Ig lambda chain V-IV region Kern (IGLV3-27), Ig lambda chain V-VI region AR (IGLV6-57)
  Ig Heavy Chain V Region = any of IgH heavy chain V-III region VH26 precursor (IGHV3-23), IGHV7-81(1-?), IGHV(1-?), Ig heavy chain V-I region EU (IGHV1-69), Ig heavy chain V-I region HG3 (IGHV1-46), Ig heavy chain V-II region MCE (IGHV2-5), Ig heavy chain V-II region NEWM (IGHV4-59), Ig heavy chain V-II region OU (IGHV2-70), Ig heavy chain V-II region WAH (IGHV4-39), Ig heavy chain V-III region BRO (IGHV3-13), Ig heavy chain V-III region BUT (IGHV3-53), Ig heavy chain V-III region CAM (IGHV3-30), Ig heavy chain V-III region DOB (IGHV3-9), Ig heavy chain V-III region JON (IGHV3-7), Ig heavy chain V-III region KOL (IGHV3-33), Ig heavy chain V-III region TRO (IGHV3-11), Ig heavy chain V-III region WEA (IGHV3-48), Ig heavy chain V-II region ARH-77 (IGHV4-34), IGHV1-2
  Lymphoid-expressed Fc-gamma receptors = any of FCGR2B, FCGR3A
  Antigen-bound antibody bound to lymphoid Fc gamma receptors = complex of Lymphoid-expressed Fc-gamma receptors, Antigen-bound Ig G Antibody
Evidence (PubMed): 11955599, 15081612

Step 15. CRTAM binds to NECL2
Reaction: PVRL2 (NECTIN2) + CRTAM => CRTAM bound to NECL2
Compartment: plasma membrane
NK cells express adhesion molecules that allow interaction with their tumour targets, promoting their lysis.
For instance, the activating receptor CD226 is known to be involved in cytotoxic lymphocyte formation, as well as platelet adhesion to the endothelium. The cytoplasmic domain of CD226 contains binding motifs for members of the band 4.1 family of proteins, and for members of the membrane-associated guanylate kinase homolog (MAGUK) family. These proteins connect the CD226 receptor to the cytoskeleton and may promote clustering with LFA-1 integrin (also discussed in this pathway), which is known to participate in CD226's signaling cascade. CD226 plays a role in transendothelial migration, where it facilitates adherence to endothelial cells and migration between cell junctions.
Nectin-2 binds CD226. It is ubiquitously expressed in cells of various tissues, especially in epithelial cells, neurons and fibroblasts. Like many other nectin and Necl proteins, nectin-2 serves as a viral entry receptor for alpha-herpesviruses including herpes simplex virus (HSV-1 and HSV-2). The other CD226 ligand, Necl-5, was initially identified as a receptor for poliovirus.
CD96, another ligand for Necl-5, is strongly upregulated in activated NK cells.
CRTAM is similarly up-regulated, and has been shown to to bind Necl-2, promoting NK cell cytotoxicity towards otherwise poorly immunogenic targets.
Where:
  CRTAM bound to NECL2 = complex of PVRL2 (NECTIN2), CRTAM
Evidence (PubMed): 16904340, 16091383, 15781451

Step 16. LAIR2 binds collagen
Reaction: LAIR2 + Collagen types I,III => LAIR2:Collagen type I,III
Compartment: extracellular region
Leukocyte-associated immunoglobulin-like receptor 2 (LAIR2 or CD306) a soluble homolog of LAIR1 protein, also has high affinity for various collagen molecules and this can interfere with collagen-dependent platelet aggregation and adhesion. LAIR-2 may function as a natural competitor for LAIR-1, thereby regulating its inhibitory potential (Lebbink et al. 2008, Lenting et al. 2010).
Where:
  Collagen types I,III = any of Collagen type III fibril, Collagen type I fibril
  LAIR2:Collagen type I,III = complex of LAIR2, Collagen types I,III
Evidence (PubMed): 18209062, 20730098

Step 17. KIR2DL2/3 interacting with HLA-C group 1 (Cw4)
Reaction: HLA-C Cw4 (group 2) + HLA-C group-I-interacting KIRs => HLA-C group 1 interacting with KIR2DL2/3
Compartment: plasma membrane
A hallmark of human NK cells is the expression of HLA class I-specific killer-cell immunoglobulin-like receptors (KIR). KIRs are not only variably expressed on the level of single NK cells but they are also highly polymorphic and polygenic (i.e. the gene content of the KIR cluster varies from individual to individual).
There are 15 functional KIR genes known to date, 11 encoding receptors with two immunoglobulin domains (KIR2D genes) and 4 with three domains (KIR3D genes). Inhibitory KIR genes are characterized by long cytoplasmic tails featuring immunoreceptor tyrosine-based inhibitory motifs (ITIM), which upon engagement transmit inhibitory signals leading to the general shutdown of NK cell effector functions. There are six inhibitory KIRs with clearly defined specificities, all of the inhibitory kind and all for HLA class I allotypes: KIR2DL2 and KIR2DL3 for HLA-C group 1, KIR2DL1 for HLA-C group 2, KIR3DL1 for HLA-B (Bw4 epitope), KIR3DL2 with HLA-A3 and KIR2DL4 with HLA-G.
In contrast, stimulatory KIR have short cytoplasmic tails lacking ITIM, but have a charged amino acid in the transmembrane region that provides a docking site for the activating adapter molecule DAP12. KIR2DS1 is known to bind HLA-C group 2 and KIR2DS2 binds HLA-C group 1.
Where:
  HLA-C group-I-interacting KIRs = any of KIR2DL2, KIR2DL3
  HLA-C group 1 interacting with KIR2DL2/3 = complex of HLA-C Cw4 (group 2), HLA-C group-I-interacting KIRs
Evidence (PubMed): 11955593, 11861603, 15580655

Step 18. Sialic acid binds SIGLEC
Reaction: SIGLEC + Sialic acid => SIGLEC:sialic acid
Compartment: plasma membrane
Sialic acid binding immunoglobulins (Ig)-like lectins (SIGLECs) belong to I-type lectin with a selective expression on the haematopoetic cell lineages. These have amazing structural diversity each recognizing differently linked terminal sialic acid on glycoproteins and glycolipids expressed on host cells as well as pathogen (Powell & Varki 1995, Crocker 2002). Fifteen human SIGLECs have been identified so far. Interaction with various sialylated glycoconjugates, SIGLECs undertake various functions such as internalization of sialylated pathogens, attenuation of inflammation, restraining cellular activation, attenuation of damage-associated molecular pattern-mediated in?ammation along with inhibition of NK cell activation (von Gunten & Bochner 2008, Pillai et al. 2012, Matthew et al. 2014). The sialic acid-binding Ig-like lectins CD33 (SIGLEC3), SIGLEC7 and -9 are inhibitory receptors expressed on human NK cells and subsets of peripheral T cells that recognise sialic acid-containing carbohydrates (Hernández-Caselles et al. 2006, Falco et al. 1999).
Where:
  SIGLEC = any of CD33, SIGLEC7, SIGLEC9, SIGLEC1, SIGLEC10, SIGLEC11, SIGLEC12, SIGLEC5, SIGLEC6, SIGLEC8, CD22
  Sialic acid = 9-O-acetylneuraminic acid
  SIGLEC:sialic acid = complex of SIGLEC, Sialic acid
Evidence (PubMed): 16014749, 12464312, 7782275, 19076345, 25234143, 16380601, 10499918, 22224769

Step 19. Nectin 2 binds CD226
Reaction: 2 PVRL2 (NECTIN2) + CD226 => CD226 bound to Nectin 2
Compartment: plasma membrane
NK cells express adhesion molecules that allow interaction with their tumour targets, promoting their lysis.
For instance, the activating receptor CD226 is known to be involved in cytotoxic lymphocyte formation, as well as platelet adhesion to the endothelium. The cytoplasmic domain of CD226 contains binding motifs for members of the band 4.1 family of proteins, and for members of the membrane-associated guanylate kinase homolog (MAGUK) family. These proteins connect the CD226 receptor to the cytoskeleton and may promote clustering with LFA-1 integrin (also discussed in this pathway), which is known to participate in CD226's signaling cascade. CD226 plays a role in transendothelial migration, where it facilitates adherence to endothelial cells and migration between cell junctions.
Nectin-2 binds CD226. It is ubiquitously expressed in cells of various tissues, especially in epithelial cells, neurons and fibroblasts. Like many other nectin and Necl proteins, nectin-2 serves as a viral entry receptor for alpha-herpesviruses including herpes simplex virus (HSV-1 and HSV-2). The other CD226 ligand, Necl-5, was initially identified as a receptor for poliovirus.
CD96, another ligand for Necl-5, is strongly upregulated in activated NK cells.
CRTAM is similarly up-regulated, and has been shown to to bind Necl-2, promoting NK cell cytotoxicity towards otherwise poorly immunogenic targets.
Where:
  CD226 bound to Nectin 2 = complex of 2 PVRL2 (NECTIN2), CD226
Evidence (PubMed): 15607800, 16904340

Step 20. Ligands bind L-selectin
Reaction: SELL + L-selectin ligands => L-selectin interacting with known ligands
Compartment: plasma membrane
L-selectin plays a major role in leukocyte traffic through lymph node high endothelial venules.
Both MAdCAM and GlyCAM-1 are major L-selectin ligands produced by these venules and mediate leukocyte rolling, particularly in lymphocytes. They are also expressed in mammary tissue and play an important role in the transfer of immune cells into milk secretions.
The adhesive properties of CD34 and its potential role in homing lymphocytes to lymphoid tissues mimics the mechanims leukocytes adopt to travel to inflammatory sites.
Where:
  L-selectin ligands = any of GLYCAM1, CD34-1, MADCAM1-1
  L-selectin interacting with known ligands = complex of SELL, L-selectin ligands
Evidence (PubMed): 9865468, 12588680, 16846369

Step 21. C3d-complexed antigen binds to complement receptor
Reaction: C3d complexed with antigen [extracellular region] + Complex of CD19, CD81, CD225 and CD21 [plasma membrane] => Complex of CD19, CD81, CD225 and CD21 with C3d-bound Antigen [plasma membrane]
CD19 is a lymphocyte cell surface molecule that functions as a general response regulator or rheostat, which defnes signalling thresholds. These responses are infuenced by signals transduced through a CD19-CD21 cell surface receptor complex, where the binding of complement C3d to CD21 links humoral immune responses with the innate immune system. The CD19-CD21 complex is composed of at least four non-covalently associated proteins: CD19, CD21(complement receptor 2),CD81 and CD225.
Where:
  C3d complexed with antigen = complex of C3(1002-1303), Antigen
  Complex of CD19, CD81, CD225 and CD21 = complex of cd21(1-?) (CR2), IFITM1, CD19, CD81
  Complex of CD19, CD81, CD225 and CD21 with C3d-bound Antigen = complex of C3d complexed with antigen, Complex of CD19, CD81, CD225 and CD21
Evidence (PubMed): 14719373, 17337780, 15778510, 12196203

Step 22. TREM,CD300 binds lipids
Reaction: CERA,PE,PS + TREM, CD300 => TRIM, CD300:lipids
Compartment: plasma membrane
The CD300 glycoproteins are a family of related leucocyte surface molecules that modulate a broad and diverse array of immune cell processes via their paired activating and inhibitory receptor functions (Clark et al. 2000, 2001, 2009a,b). Human CD300 family include 7 members and they have a single Ig-V like domain. Only CD300a and CD300f have long cytoplasmic tails with ITIMs (immunoreceptor tyrosine-based inhibitory motif), whereas the rest of the members have a short cytoplasmic tail and a short transmembrane residue and associate with adaptor proteins such as DDNAX associated protein (DAP)12, DAP10, and the Fc receptor gamma (FCRG) (Clark et al 2009a, Borrego 2013). CD300 receptors bind to polar lipids including extracellular ceramide, phosphatidylserine, and phosphatidylethanolamine, that are exposed on the outer leaflet of the plasma membrane of dead and activated cells. The CD300 gene complex has been linked to PSOR2, a susceptibility locus for psoriasis (Speckman et al. 2003, Tomfohrde et al. 1994).
Where:
  CERA,PE,PS = any of ceramide, PE, PS
  ceramide = N-acylsphingoid
  PE = phosphatidylethanolamine zwitterion
  PS = 3-sn-phosphatidyl-L-serine
  TREM, CD300 = any of CD300, TREMs
  CD300 = any of CD300A, CD300C, CD300E, CD300LB, CD300LD, CD300LF, CD300LG
  TREMs = any of TREML1, TREML2, TREML4, TREM1, TREM2, NCR2
  TRIM, CD300:lipids = complex of CERA,PE,PS, TREM, CD300
Evidence (PubMed): 12483297, 21800138, 19230638, 19359216, 10746781, 19149696, 19592130, 11556966, 8178173

Step 23. CMVPP65 binds NCR3
Reaction: NCR3:FCRG1A:CD3Z dimer [plasma membrane] + pp65 (UL83) [viral tegument] => CMVPP65:NCR3:FCRG3A:CD3Z dimer [plasma membrane]
Other potential NCR3 ligands include human cytomegalovirus (HCMV) tegument protein pp65 (CMVPP65). Interaction between NCR3 and pp65 resulted in NK cell inhibition (Arnon et al.2005).
Where:
  NCR3:FCRG1A:CD3Z dimer = complex of NCR3, FCRG1A:CD3Z dimer
  FCRG1A:CD3Z dimer = complex of FCGR1A, CD3Z homodimer
  CD3Z homodimer = complex of 2 CD247-1
  CMVPP65:NCR3:FCRG3A:CD3Z dimer = complex of NCR3:FCRG1A:CD3Z dimer, pp65 (UL83)
Evidence (PubMed): 18055229, 21877119, 24305946, 15821739

Step 24. KIR3DL1 interacting with HLA Bw4
Reaction: KIR3DL1 + HLA-Bw4 => HLA Bw4 interacting with KIR3DL1
Compartment: plasma membrane
A hallmark of human NK cells is the expression of HLA class I-specific killer-cell immunoglobulin-like receptors (KIR). KIRs are not only variably expressed on the level of single NK cells but they are also highly polymorphic and polygenic (i.e. the gene content of the KIR cluster varies from individual to individual).
There are 15 functional KIR genes known to date, 11 encoding receptors with two immunoglobulin domains (KIR2D genes) and 4 with three domains (KIR3D genes). Inhibitory KIR genes are characterized by long cytoplasmic tails featuring immunoreceptor tyrosine-based inhibitory motifs (ITIM), which upon engagement transmit inhibitory signals leading to the general shutdown of NK cell effector functions. There are six inhibitory KIRs with clearly defined specificities, all of the inhibitory kind and all for HLA class I allotypes: KIR2DL2 and KIR2DL3 for HLA-C group 1, KIR2DL1 for HLA-C group 2, KIR3DL1 for HLA-B (Bw4 epitope), KIR3DL2 with HLA-A3 and KIR2DL4 with HLA-G.
In contrast, stimulatory KIR have short cytoplasmic tails lacking ITIM, but have a charged amino acid in the transmembrane region that provides a docking site for the activating adapter molecule DAP12. KIR2DS1 is known to bind HLA-C group 2 and KIR2DS2 binds HLA-C group 1.
Where:
  HLA-Bw4 = complex of B2M(21-119), class I MHC B7 (HLA-B)
  HLA Bw4 interacting with KIR3DL1 = complex of KIR3DL1, HLA-Bw4
Evidence (PubMed): 11955593, 11861603, 15580655

Step 25. CLEC2D binds KLRB1
Reaction: CLEC2D dimer + KLRB1 dimer => CLEC2D dimer:KLRB1 dimer
Compartment: plasma membrane
Natural killer cell surface protein P1A (NKRP1A or KLRB1 or CD161) receptor is a lectin like surface molecule expressed as a type II disulphide-linked homodimer on natural killer (NK) cells and subsets of T cells (Lknair et al. 1994, Mesci et al. 2006). Its expression is upregulated on mature NK cells by interleukin-12 (Poggi et al. 2007). It is thought to be involved in the regulation of NK and NKT cell function. Lectin-like transcript-1 molecule (LLT1) (also referred to as CLEC2D) a member of the KLR (killer cell lectin-like receptor) family has been identified as a ligand for the human NKRP1A (Aldemir et al. 2005, Rosen et al. 2005).
Where:
  CLEC2D dimer = complex of 2 CLEC2D
  KLRB1 dimer = complex of 2 KLRB1
  CLEC2D dimer:KLRB1 dimer = complex of KLRB1 dimer, CLEC2D dimer
Evidence (PubMed): 8077657, 17003506, 16455998, 16339512, 21572041, 16339513

Step 26. CD200 binds to CD200R
Reaction: CD200 + CD200R1 => CD200 bound to CD200R
Compartment: plasma membrane
While not ubiquitously distributed, CD200 is expressed on a wide range of cell types including thymocytes, B-cells, activated T-cells, follicular dendritic cells,
endothelium, CNS neurons in the central nervous system, cells in reproductive organs, keratinocytes and renal glomeruli.
CD200R is a myeloid-inhibitory receptor, despite the absence of classical ITIMs in the cytoplasmic portion of the protein.
Interestingly, CD200 is also expressed on neurons within the CNS and would be predicted to modulate activation of microglia through CD200R.
Where:
  CD200 bound to CD200R = complex of CD200, CD200R1
Evidence (PubMed): 15187158, 16928187

Step 27. TCR binds microbial lipid-based antigen via CD1
Reaction: T-cell receptor complex + CD1:B2M:microbial lipid => CD1:B2M:microbial lipid:TCR
Compartment: plasma membrane
The hallmark of T cell activation is the direct binding of T-cell receptor (TCR) to an antigen that is presented by an antigen-presenting molecule. TCRs are able to recognize as antigens a large variety of molecules including peptides, lipids, and vitamin metabolites (Moody DB et al. 2005; Rossjohn J et al. 2015; de Jong A 2015). While TCR responds to peptides when they are presented by classical major histocompatibility complex (MHC)-encoded class I or II molecules, specific recognition of lipids by TCR occurs when lipid-based antigens form antigenic complexes with CD1 antigen-presenting molecules (Garboczi DN et al. 1996; Beckman EM et al. 1994; De Libero G1 & Mori L 2005; Tatituri RV et al. 2013; Van Rhijn I et al. 2015).
Humans express five functional CD1 isotypes (CD1a-e), with CD1e being the only member that does not directly present antigens to T cells (Calabi F et al. 1989; Balk SP et al. 1989; de la Salle H et al. 2005). CD1a, CD1b, CD1c and CD1d are surface expressed proteins that can be found on the plasma membranes of antigen-presenting cells (APC) (Dougan SK et al. 2007). CD1 ectodomains consist of a heavy chain, which folds into three extracellular domains (alpha1, alpha2 and alpha3) noncovalently associated with beta2-microglobulin (B2M) (Moody DB et al. 2005). Antigen-binding grooves nestle between the alpha1 and alpha2 helices and are mostly lined by hydrophobic residues (Zeng Z et al. 1997). This allows the antigenic lipids to be anchored via their hydrophobic chains, so that polar motifs protrude toward the aqueous milieu (Gadola SD et al. 2002; Zajonc DM et al. 2003, 2005; Batuwangala T et al. 2004; Koch M et al. 2005; Zajonc DM et al. 2005; Scharf L et al. 2010; Garcia-Alles LF et al. 2011). Consequently, polar heads establish stimulatory contacts with TCRs, while variation in the number, length and saturation of alkyl chains may contribute to the binding to varying degrees (Borg NA et al. 2007; Garcia-Alles LF et al. 2011; Li Y et al. 2010; Pei B et al 2012; Pierce BG et al. 2014). Each of the four CD1 isoforms that directly present antigens to T cells differ in size of the antigen-binding grooves (Zajonc DM et al. 2005; Gadola SD et al. 2002; Zajonc DM et al. 2003, 2005; Batuwangala T et al. 2004; Koch M et al. 2005; Cheng TY et al. 2006; Borg NA et al. 2007; Scharf L et al. 2010; Garcia-Alles LF et al. 2011), intracellular trafficking patterns (Sugita M et al. 1999; Moody DB & Porcelli SA 2003), lipid ligand repertoire (Im JS et al. 2004; Huang S et al. 2011; Ly D & Moody DB 2014), and tissue distribution of expression (Dougan SK et al. 2007). Together with the observation that multiple CD1 isoforms have been maintained throughout mammalian evolution, this argues that each CD1 isoform plays a non-redundant role in the immune system (Dascher CC 2007; de Jong A 2015).
T cells recognize both endogenous and exogenous (derived from intracellular microbial pathogens) lipid antigens bound to CD1 molecules (Mattner J et al. 2005; Kinjo Y et al. 2005; Chang DH et al. 2008; Cohen NR et al. 2009; De Libero G et al. 2009; Zajonc DM & Girardi E 2015; Birkinshaw RW et al. 2015; de Jong A 2015). Foreign lipid antigens are extremely diverse chemically and include naturally occurring lipopeptide, glycolipids and phospholipid structures that are distinct from mammalian lipids (Moran A 2009). The best studied lipid antigens of microbial origin are glycolipids derived from the cell envelope of Mycobacteria species (De Libero G et al. 2009). They include CD1b-restricted foreign lipid antigens such as lipoarabinomannan (LAM), lipomannan (LM), phosphatidylinositol mannosides (PIM), mycolic acid, glucose monomycolate (GMM), glycerol monomycolate and diacylated sulpholipids (Sieling PA et al. 1995; Moody DB et al. 2000; Layre E et al. 2009; Gilleron M et al. 2004; Kasmar AG et al. 2011). While most mammalian glycolipids have beta-linked carbohydrates attached to the lipid backbone, bacterial glycolipids typically have alpha-linkage. The structural difference in the linkage may contribute to the highly specific interaction of the TCR with the CD1:lipid antigen complex thus dictating the outcome of the immune response (Scott-Browne JP et al. 2007; Zajonc DM et al. 2005, 2007). In addition, lipopeptides, such as didehydroxymycobactin (DDM), an intermediate in the biosynthesis of the mycobacterial iron scavenger mycobactin siderophores, can be recognized by CD1a-restricted T cells (Moody DB et al. 2004; Zajonc DM et al. 2005). Diacylglycerols, such as the alpha-galactosyldiacylglycerol from the spirochete Borrelia burgdorferi or an alpha-linkage glycosphingolipid (alpha-glucuronosylceramide) found in alpha-proteobacteria can be presented by CD1d to stimulate invariant natural killer T (iNKT) cells (Sriram V et al. 2005; Kinjo Y et al. 2006). The ability of T cells to see lipid antigens bound to CD1 proteins enables these lymphocytes to sense changes in the lipid composition of cells and tissues as a result of infections or inflammation (Mattner J et al. 2005; Kinjo Y et al. 2005; Chang DH et al. 2008; Cohen NR et al. 2009; de Jong A 2015).
The Reactome event shows foreign lipid-based molecules that have been reported to function as antigens for CD1-restricted T cells (Batuwangala T et al. 2004; Roy S et al. 2014; Garcia-Alles LF et al. 2011; Wang J et al. 2010; Sieling PA et al. 1995; Guiard J et al. 2009; Kasmar AG et al. 2011).
Where:
  T-cell receptor complex = complex of T-cell receptor, 2 CD247-1, CD3 epsilon delta, CD3 epsilon gamma
  T-cell receptor = complex of TCR chain beta, TCR chain alpha
  TCR chain beta = any of TRBC1, TCRB (TRBV7-9), TRBV12-3
  TCR chain alpha = any of TRAC, TCRA (TRAV29DV5), T-cell receptor alpha chain V region PY14 precursor (TRAV8-4), TRAV19
  CD3 epsilon delta = complex of CD3D, CD3E
  CD3 epsilon gamma = complex of CD3G, CD3E
  CD1:B2M:microbial lipid = any of CD1A:B2M:microbial lipid, CD1B:B2M:microbial lipid, CD1C:B2M:microbial lipid, CD1D:B2M:microbial lipid
  CD1A:B2M:microbial lipid = complex of CD1A:B2M, DDM-838
  CD1A:B2M = complex of B2M(21-119), CD1A
  CD1B:B2M:microbial lipid = complex of Ac2SGL, GMM, LAM, mycolic acid, CD1B:B2M
  Ac2SGL, GMM, LAM, mycolic acid = any of Ac2SGL, GMM, LAM, alpha-mycolic acid
  Ac2SGL = 3-O-hydroxyphthioceranoyl-2-O-palmitoyl-2'-O-sulfo-alpha,alpha-trehalose
  GMM = L-idopyranose 6-monomycolate
  LAM = lipoarabinomannan
  CD1B:B2M = complex of CD1B, B2M(21-119)
  CD1C:B2M:microbial lipid = complex of C30 mannosyl MPM, CD1C:B2M
  C30 mannosyl MPM = beta-D-mannosyl C30-phosphomycoketide
  CD1C:B2M = complex of B2M(21-119), CD1C
  CD1D:B2M:microbial lipid = complex of CD1D-presented microbial glycolipids, CD1D:B2M
  CD1D-presented microbial glycolipids = any of BbGL-2c, GalA-GSL, Glc-DAG-s2
  BbGL-2c = 2-O-oleoyl-3-O-palmitoyl-1-O-alpha-D-galactosyl-sn-glycerol
  GalA-GSL = 1-O-(alpha-D-galactopyranuronosyl)-N-tetradecanoyldihydrosphingosine
  Glc-DAG-s2 = 1-palmitoyl-2-cis-vaccenoyl-3-alpha-D-glucosyl-sn-glycerol
  CD1D:B2M = complex of B2M(21-119), CD1D
  CD1:B2M:microbial lipid:TCR = complex of T-cell receptor complex, CD1:B2M:microbial lipid
Evidence (PubMed): 17581592, 14551186, 11015438, 8906788, 17828267, 22352829, 15864273, 17593659, 20921281, 19728312, 22006319, 12833155, 15791258, 14764708, 15791257, 25260513, 15723809, 16007091, 25298532, 7542404, 12118248, 2467814, 19454700, 17951048, 20080535, 17593655, 16007090, 10626896, 2463622, 23307809, 25493333, 15928680, 14981115, 7527500, 26284469, 22087000, 18535199, 16311334, 19171308, 25703557, 21807869, 12511872, 26300885, 18037897, 21167756, 24658584, 14739458, 19477319, 26388332, 16794581

These steps make up the pathway: Immunoregulatory interactions between a Lymphoid and a non-Lymphoid cell
Reactome R-HSA-198933; GO: regulation of immune response (GO:0050776)